A KEGG ortholog group

Functional classification
  KEGG Orthology (KO) > Not Included in Pathway or Brite > Unclassified: signaling and cellular processes > Signaling proteins

The ortholog described above: T-cell-interacting, activating receptor on myeloid cells protein 1
KEGG ortholog K26357
Symbol: TARM1

Genes in model organisms
  Homo sapiens (human): TARM1
  Mus musculus (house mouse): Tarm1
  Rattus norvegicus (rat): Tarm1l1

References
  Radjabova V et al. TARM1 Is a Novel Leukocyte Receptor Complex-Encoded ITAM Receptor That Costimulates Proinflammatory Cytokine Secretion by Macrophages and Neutrophils. J Immunol 195:3149-59 (2015) doi:10.4049/jimmunol.1401847
